MNXR169124: phosphohistidine phosphatase

Reaction: L-histidyl-[protein] + phosphate = N(pros)-phospho-L-histidyl-[protein] + H2O
Not balanced or not checked.
Compounds:
- L-histidyl-[protein] (MNXM1091306; rheaG:9745)
- phosphate (MNXM9; chebi:43474), HO4P, charge -2, SMILES [H]OP(=O)([O-])[O-]
- N(pros)-phospho-L-histidyl-[protein] (MNXM1091307; rheaG:9746)
- H2O (WATER; mnx:WATER), H2O, charge 0, SMILES [H]O[H]
EC numbers: 3.9.1.3 (phosphohistidine phosphatase)

The same reaction in each source database:
- Rhea 47964: N(pros)-phospho-L-histidyl-[protein] + H2O = L-histidyl-[protein] + phosphate
